hsa-miR-4446-3p
Homo sapiens, DIANA-TarBase

Experimentally supported targets (18):
HMCES, RRM2, XIAP, UCP2, TCF7L1, SERPINH1, TACC1, KSR1, CELF1, N4BP1, NCBP1, PAQR3, GRM2, SSH2, IRF1, GM2A, PSME3, IVD
